Automatic matches of the figure's words to Homo sapiens gene names (unchecked): CD4, CD28, ICOS, CTLA4, CBL, LCK, ZAP70, FYN, LAT, GRB2, ITK, CDC42, RHO, PDK1, GSK3B, BCL10, MALT1, JUN, FOS, IL2, IL5, IL4, IL10, CDK4

Caption: SEB refers to Staphylococcal Enterotoxin B. Sharp arrow head indicates activation and blocked arrow shows inhibition.
Paper: A Model of an Integrated Immune System Pathway in Homo sapiens and Its Interaction with Superantigen Producing Expression Regulatory Pathway in Staphylococcus aureus: Comparing Behavior of Pathogen Perturbed and Unperturbed Pathway. Namrata Tomar, et al. PLoS One. 2013;8(12):e80918. PMC3855681, F4
Pathway figure: An Integrated Immune System Pathway in Homo sapiens and Its Interaction with Superantigen Producing Expression Regulatory Pathway in Staphylococcus aureus: Comparing Behavior of Pathogen Perturbed and Unperturbed Pathway
